EC 2.5.1.93, 4-hydroxybenzoate geranyltransferase (SABIO-RK enzyme)
Other names: geranyl-diphosphate:4-hydroxybenzoate 3-geranyltransferase; PGT1; PGT2; 4HB geranyltransferase; 4HB:geranyltransferase; p-hydroxybenzoate geranyltransferase; PHB geranyltransferase; geranyl diphosphate:4-hydroxybenzoate geranyltransferase
Class: Transferases > Transferring alkyl or aryl groups, other than methyl groups > Transferring alkyl or aryl groups, other than methyl groups

Reactions measured:
- 4-Hydroxybenzoate + Geranyl diphosphate <-> Diphosphate + 3-Geranyl-4-hydroxybenzoate